FANCM
Type: protein
Organism: Homo sapiens
Identifier: Q8IYD8
Protein name: Fanconi anemia group M protein

Targets:
1. FANCM up-regulates FANCF by binding. PMID 20064461
2. FANCM is a component of Fanconi anemia core complex (complex). PMID 17396147
3. FANCM up-regulates TOPBP1 by relocalization. PMID 20372056